EC 2.1.1.10: homocysteine S-methyltransferase (BRENDA)
Reaction: S-methyl-L-methionine + L-homocysteine = 2 L-methionine
Class: Transferases > Transferring one-carbon groups > Methyltransferases
Synonyms: adenosylmethionine transmethylase, adenosylmethionine:homocysteine methyltransferase, AtHMT-1, AtHMT-2, AtHMT-3, BHMT-2, HMT, homocysteine methylase, homocysteine methyltransferase, homocysteine methyltransferase Mht1, homocysteine methyltransferase Sam4, homocysteine transmethylase, L-homocysteine S-methyltransferase, methylmethionine:homocysteine methyltransferase, S-adenosyl-L-methionine:L-homocysteine methyltransferase, S-adenosylmethionine homocysteine transmethylase, S-adenosylmethionine-homocysteine transmethylase, S-adenosylmethionine:homocysteine methyltransferase, S-methylmethionine homocysteine transmethylase, S-methylmethionine: homocysteine methyltransferase, S-methylmethionine: homocysteine S-methyltransferase, SMM:homocysteine S-methyltransferase, YagD, YagD protein
MetaCyc pathways: L-methionine salvage from L-homocysteine; S-methyl-L-methionine cycle; seleno-amino acid detoxification and volatilization III
BRENDA pathways: methionine metabolism
KEGG pathways: Biosynthesis of secondary metabolites; Cysteine and methionine metabolism; Selenocompound metabolism

Balish, E.; Shapiro, S.K. Methionine biosynthesis in Escherichia coli: induction and repression of methylmethionine(or adenosylmethionine):homocysteine methyltransferase (1967), Arch. Biochem. Biophys., 119, 62-68.
Organisms: Escherichia coli, Escherichia coli Texas M
Natural substrates and products: S-adenosyl-L-methionine + L-homocysteine -> S-adenosyl-L-homocysteine + L-methionine (biosynthesis of methionine) [Escherichia coli, Escherichia coli Texas M]
Substrates and products: S-adenosyl-L-methionine + L-homocysteine -> S-adenosyl-L-homocysteine + L-methionine [Escherichia coli, Escherichia coli Texas M]
Activators (+): cysteine [Escherichia coli]; homocysteine (induces reaction) [Escherichia coli]; homoserine [Escherichia coli]; S-[(2R)-2-amino-2-carboxyethyl]-L-homocysteine [Escherichia coli]
Inhibitors (-): L-methionine (product inhibition) [Escherichia coli]; S-adenosyl-L-homocysteine (product inhibition) [Escherichia coli]

Shapiro, S.K. Adenosylmethionine-homocysteine transmethylase (1958), Biochim. Biophys. Acta, 29, 405-409.
Organisms: Cyberlindnera jadinii, Equus caballus, Klebsiella aerogenes, Klebsiella aerogenes NRRL 199, Saccharomyces cerevisiae, Escherichia coli
Protein: strain ATCC 9950 [Cyberlindnera jadinii]; strains K12, B, W [Escherichia coli]
Natural substrates and products: S-adenosyl-L-methionine + L-homocysteine -> S-adenosyl-L-homocysteine + L-methionine [Cyberlindnera jadinii, Saccharomyces cerevisiae, Klebsiella aerogenes, Equus caballus, Klebsiella aerogenes NRRL 199]; S-adenosyl-L-methionine + L-homocysteine -> S-adenosyl-L-homocysteine + L-methionine (biosynthesis of methionine) [Escherichia coli]
Substrates and products: S-adenosyl-D-methionine + L-homocysteine -> ? [Saccharomyces cerevisiae, Klebsiella aerogenes, Klebsiella aerogenes NRRL 199]; S-adenosyl-L-methionine + L-homocysteine -> S-adenosyl-L-homocysteine + L-methionine [Escherichia coli]; S-methyl-L-methionine + L-homocysteine -> ? [Escherichia coli, Saccharomyces cerevisiae, Klebsiella aerogenes, Klebsiella aerogenes NRRL 199]
Activators (+): not inducible by substrates [Cyberlindnera jadinii, Saccharomyces cerevisiae, Klebsiella aerogenes]
Source tissue: liver [Equus caballus]
pH optimum: 6.5-7 [Cyberlindnera jadinii, Saccharomyces cerevisiae, Klebsiella aerogenes]
Temperature optimum: 30-35 °C [Cyberlindnera jadinii, Saccharomyces cerevisiae, Klebsiella aerogenes]

Shapiro, S.K.; Yphantis, D.A. Assay of S-methylmethionine and S-adenosylmethionine homocysteine transmethylases (1959), Biochim. Biophys. Acta, 36, 241-244.
Organisms: Escherichia coli, Klebsiella aerogenes, Rattus norvegicus, Saccharomyces cerevisiae
Natural substrates and products: S-adenosyl-L-methionine + L-homocysteine -> S-adenosyl-L-homocysteine + L-methionine [Rattus norvegicus, Saccharomyces cerevisiae, Klebsiella aerogenes]; S-adenosyl-L-methionine + L-homocysteine -> S-adenosyl-L-homocysteine + L-methionine (biosynthesis of methionine) [Escherichia coli]
Substrates and products: S-adenosyl-L-methionine + L-homocysteine -> S-adenosyl-L-homocysteine + L-methionine [Escherichia coli]; S-methyl-L-methionine + L-homocysteine -> ? (S-methyl-L-methionine more effective methyl donor than S-adenosyl-L-methionine) [Escherichia coli, Rattus norvegicus, Saccharomyces cerevisiae, Klebsiella aerogenes]
Specific activity: 0.0008 µmol/min/mg (kidney, S-methyl-L-methionine as methyl donor) [Rattus norvegicus]; 0.0022 µmol/min/mg (liver, S-adenosyl-L-methionine as methyl donor) [Rattus norvegicus]; 0.0087 µmol/min/mg (liver, S-methyl-L-methionine as methyl donor) [Rattus norvegicus]; 0.012 µmol/min/mg (S-methyl-L-methionine as methyl donor) [Escherichia coli]; 0.014 µmol/min/mg (S-methyl-L-methionine as methyl donor) [Saccharomyces cerevisiae]; 0.017 µmol/min/mg (S-methyl-L-methionine as methyl donor) [Klebsiella aerogenes]
Source tissue: kidney (low activity) [Rattus norvegicus]; liver (high activity) [Rattus norvegicus]; no activity detected in brain and heart [Rattus norvegicus]

Shapiro, S.K. S-Adenosylmethionine:L-homocysteine S-methyltransferase (Saccharomyces cerevisiae) (1971), Methods Enzymol., 17B, 400-405.
Organisms: Klebsiella aerogenes, Rattus norvegicus, Saccharomyces cerevisiae
Natural substrates and products: S-adenosyl-L-methionine + L-homocysteine -> S-adenosyl-L-homocysteine + L-methionine [Rattus norvegicus, Saccharomyces cerevisiae, Klebsiella aerogenes]
Substrates and products: S-adenosyl-L-ethionine + L-homocysteine -> S-adenosyl-L-homocysteine + L-ethionine [Saccharomyces cerevisiae]; S-adenosyl-L-methionine + D-homocysteine -> ? [Saccharomyces cerevisiae]; S-adenosyl-L-methionine + L-homocysteine thiolactone -> ? [Saccharomyces cerevisiae]
Metals and ions: Cd2+ (activating) [Saccharomyces cerevisiae]; Zn2+ (activating) [Saccharomyces cerevisiae]
Activators (+): 2-mercaptoethanol (increases activity at low substrate concentrations) [Saccharomyces cerevisiae]
Inhibitors (-): L-methionine (no inhibition with D-isomer; product inhibition) [Saccharomyces cerevisiae]; N-Hydroxymethyl-DL-methionine [Saccharomyces cerevisiae]; S-adenosyl-L-homocysteine (product inhibition) [Saccharomyces cerevisiae]
Specific activity: 1.37 µmol/min/mg (purified enzyme, S-adenosyl-L-methionine as methyl donor) [Saccharomyces cerevisiae]
Molecular weight: 30000 Da (from sedimentation coefficient) [Saccharomyces cerevisiae]
pH optimum: 7.5-8 [Saccharomyces cerevisiae]

Nakamura, K.D.; Schlenk, F. The activity of adenosyl-D-methionine and adenosyl-2-methylmethionine in transmethylations (1976), Arch. Biochem. Biophys., 177, 170-175.
Organisms: Saccharomyces cerevisiae
Natural substrates and products: S-adenosyl-L-methionine + L-homocysteine -> S-adenosyl-L-homocysteine + L-methionine
Substrates and products: S-adenosyl-D-methionine + L-homocysteine -> ? (low activity)

Ranocha, P.; Bourgis, F.; Ziemak, M.J.; Rhodes, D.; Gage, D.A.; Hanson, A.D. Characterization and functional expression of cDNAs encoding methionine-sensitive and -insensitive homocysteine S-methyltransferases from Arabidopsis (2000), J. Biol. Chem., 275, 15962-15968.
Organisms: Arabidopsis thaliana
Protein: HMT-2 (Q9M1W4), HMT-1 (Q9SDL7)
Natural substrates and products: S-adenosyl-L-methionine + L-homocysteine -> S-adenosyl-L-homocysteine + L-methionine (the enzyme uses S-methyl-L-methionine and S-adenosyl-L-methionine as methyl donor in vivo); S-methyl-L-methionine + L-homocysteine -> 2 L-methionine (the enzyme uses S-methyl-L-methionine and S-adenosyl-L-methionine as methyl donor in vivo)
Substrates and products: no activity with D-cysteine, L-cysteine, DL-selenocysteine, glutathione, coenzyme A, sulfide, or thiocyanate; no activity with DL-selenocysteine, glutathione, coenzyme A, sulfide, or thiocyanate; S-adenosyl-L-methionine + L-homocysteine -> S-adenosyl-L-homocysteine + L-methionine (the Km-value for S-adenosyl-L-methionine is higher than for S-methyl-L-methionine and the Vmax value is lower); S-methyl-L-methionine + L-cysteine -> ?; S-methyl-L-methionine + L-homocysteine -> 2 L-methionine
Metals and ions: contains a zinc-binding motif, no stimulation by 0.1 or 1 mM Zn2+
Inhibitors (-): EDTA (1 mM, 26% inhibition); L-methionine (strong product inhibition); no product inhibition by L-methionine below 0.5 mM, no inhibition by EDTA
KM: 0.018 mM for L-homocysteine (pH 7.5, 30°C, cosubstrate: S-adenosyl-L-methionine); 0.029 mM for S-methyl-L-methionine (pH 7.5, 30°C); 0.035 mM for L-homocysteine (pH 7.5, 30°C, cosubstrate: S-methyl-L-methionine); 0.05 mM for S-methyl-L-methionine (pH 7.5, 30°C); 0.067 mM for L-homocysteine (pH 7.5, 30°C, cosubstrate: S-adenosyl-L-methionine); 0.077 mM for L-homocysteine (pH 7.5, 30°C, cosubstrate: S-methyl-L-methionine); 0.225 mM for S-adenosyl-L-methionine (pH 7.5, 30°C); 1.95 mM for S-adenosyl-L-methionine (pH 7.5, 30°C)
Localisation: cytosol
Subunits: monomer (1 * 36000, calculated from sequence); monomer (1 * 36400, calculated from sequence)
Molecular weight: 36000 Da (gel filtration); 36400 Da (1 * 36400, calculated from sequence)
pH optimum: 7.5
Cloning: expression in Escherichia coli
Names used: AtHMT-1; AtHMT-1 (encoded by single copy gene); AtHMT-2; AtHMT-2 (encoded by single copy gene)

Thomas, D.; Becker, A.; Surdin-Kerjan, Y. Reverse methionine biosynthesis from S-adenosylmethionine in eukaryotic cells (2000), J. Biol. Chem., 275, 40718-40724.
Organisms: Saccharomyces cerevisiae
Natural substrates and products: S-adenosyl-L-methionine + L-homocysteine -> S-adenosyl-L-homocysteine + L-methionine
Cloning: in Escherichia coli

Matsuyama, N.; Yamaguchi, M.; Toyosato, M.; Takayama, M.; Mizuno, K. New enzymatic colorimetric assay for total homocysteine (2001), Clin. Chem., 47, 2155-2157.
Organisms: Saccharomyces cerevisiae
Natural substrates and products: S-adenosyl-L-methionine + L-homocysteine -> S-adenosyl-L-homocysteine + L-methionine
Metals and ions: Cd2+ (can replace Zn2+); Zn2+ (required for activity)
Inhibitors (-): EDTA (complete inhibition, reversible by addition of excess of Zn2+)
Application: medicine (determination of total homocysteine in plasma and serum)

Mudd, S.H.; Datko, A.H. The S-methylmethionine cycle in Lemna paucicostata (1990), Plant Physiol., 93, 623-630.
Organisms: Lemna aequinoctialis
Natural substrates and products: S-adenosyl-L-methionine + L-homocysteine -> S-adenosyl-L-homocysteine + L-methionine
Names used: SMM:homocysteine S-methyltransferase

Lyi, S.M.; Zhou, X.; Kochian, L.V.; Li, L. Biochemical and molecular characterization of the homocysteine S-methyltransferase from broccoli (Brassica oleracea var. italica) (2007), Phytochemistry, 68, 1112-1119.
Organisms: Brassica oleracea
Protein: HMT1 (A4ZGQ8) (var. italica, broccoli)
Substrates and products: S-adenosyl-L-methionine + DL-cysteine -> S-adenosyl-L-homocysteine + S-methyl-DL-cysteine; S-adenosyl-L-methionine + DL-homocysteine -> L-methionine + S-adenosyl-L-homocysteine; S-adenosyl-L-methionine + DL-selenocysteine -> S-adenosyl-L-homocysteine + Se-methyl-DL-selenocysteine; S-adenosyl-L-methionine + L-cysteine -> S-adenosyl-L-homocysteine + S-methyl-L-cysteine; S-adenosyl-L-methionine + L-selenocysteine -> S-adenosyl-L-homocysteine + Se-methyl-L-selenocysteine
Inhibitors (-): L-methionine (0.5 mM, almost complete inhibition)
KM: 0.072 mM for DL-homocysteine
kcat: 0.0375 s-1 for DL-homocysteine
Specific activity: 0.0009 µmol/min/mg (using L-selenocysteine as substrate); 0.0017 µmol/min/mg (using DL-selenocysteine as substrate); 0.0054 µmol/min/mg (using L-cysteine as substrate); 0.0147 µmol/min/mg (using DL-cysteine as substrate); 0.0936 µmol/min/mg (using DL-homocysteine as substrate)
Localisation: cytosol
Source tissue: plant
Molecular weight: 35400 Da (calculated from amino acid sequence)
pH optimum: 7.2
pH range: 7-7.5
Cloning: expressed in Escherichia coli
Names used: HMT; S-methylmethionine: homocysteine S-methyltransferase

Szegedi, S.S.; Castro, C.C.; Koutmos, M.; Garrow, T.A. Betaine-homocysteine S-methyltransferase-2 is an S-methylmethionine-homocysteine methyltransferase (2008), J. Biol. Chem., 283, 8939-8945.
Organisms: Homo sapiens
Reaction and mechanism: S-methyl-L-methionine + L-homocysteine = 2 L-methionine (high homology to betaine-homocysteine methyltransferase (BHMT, EC 2.1.1.5), betaine is not a substrate for BHMT-2 but high activity with S-methyl-L-methionine)
Substrates and products: S-adenosyl-L-methionine + L-homocysteine -> ? (low activity); S-methyl-L-methionine + L-homocysteine -> ? (high homology to betaine-homocysteine methyltransferase (BHMT, EC 2.1.1.5), betaine is not a substrate for BHMT-2 but high activity with S-methyl-L-methionine)
Metals and ions: Zn2+ (required for activity)
Inhibitors (-): L-methionine (stronger inhibitor of BHMT-2 than of BHMT (EC 2.1.1.5)); relative inhibition of human BHMT (EC 2.1.1.5) and human BHMT-2 activities by methyl donor substrates determined; S-adenosyl-L-methionine (weak inhibitor of, does not inhibit BHMT (EC 2.1.1.5), not inhibited by betaine)
KM: 0.94 mM for S-methyl-L-methionine (final concentrations of S-methyl-L-methionine ranging from 0.1 mM to 9 mM, lower value than obtained for BHMT (EC 2.1.1.5))
kcat: similar turnover number like betaine-homocysteine methyltransferase (BHMT, EC 2.1.1.5)
Specific activity: structural comparison and enzymatic properties of purified human betaine-homocysteine methyltransferase (BHMT, EC 2.1.1.5) and human betaine-homocysteine methyltransferase-2 (BHMT-2) determined, methylation capacities of homocysteine analyzed, S-adenosyl-L-methionine-dependent methylation of homocysteine predicted mostly occurs via BHMT-2 in vivo
Source tissue: kidney (tissue extracts, activities measured in); liver (tissue extracts, activities measured in)
Molecular weight: 40000 Da (SDS-PAGE, 73% sequence identity with the 45 kDa BHMT protein (EC 2.1.1.5))
Temperature optimum: 7.5 °C (activity assay at)
Stability: high concentrations of glycerol (40%, v/v) greatly stabilized activity
Cloning: expressed in Escherichia coli, recombinant protein, intein/chitin-binding fusion constructs, pTBY3 vector
Purification: gel filtration, recombinant protein
Names used: BHMT-2

Thanbichler, M.; Neuhierl, B.; Böck A. S-Methylmethionine metabolism in Escherichia coli (1999), J. Bacteriol., 181, 662-665.
Organisms: Escherichia coli
Protein: mmuM (Q47690)
Natural substrates and products: S-methyl-L-methionine + L-homocysteine -> L-methionine (metabolism of S-methylmethionine requires a functional YagD protein, since inactivation of the yagD gene abolishes the capacity to grow on S-methylmethionine)
Substrates and products: S-methyl-L-methionine + L-homocysteine -> L-methionine; S-methyl-L-methionine + selenohomocysteine -> ?
Names used: S-methylmethionine: homocysteine methyltransferase; YagD

Neuhierl, B.; Thanbichler, M.; Lottspeich, F.; Böck, A. A family of S-methylmethionine-dependent thiol/selenol methyltransferases. Role in selenium tolerance and evolutionary relation (1999), J. Biol. Chem., 274, 5407-5414.
Organisms: Escherichia coli
Protein: mmuM (Q47690)
Natural substrates and products: S-methyl-L-methionine + L-homocysteine -> 2 L-methionine
Substrates and products: the enzyme also catalyzes the reaction of selenocysteine methyltransferase; S-adenosyl-L-methionine + L-homocysteine -> S-adenosyl-L-homocysteine + L-methionine
Inhibitors (-): L-methionine (product inhibition above 0.5 mM); S-adenosyl-L-methionine (product inhibition above 0.25 mM)
KM: 0.045 mM for L-homocysteine (pH 6, 30°C, cosubstrate: S-adenosyl-L-methionine)
kcat: 0.38 s-1 for L-homocysteine (pH 6, 30°C, cosubstrate: S-adenosyl-L-methionine)
Subunits: monomer (1 * 35000, SDS-PAGE); monomer (1 * 32500, calculated from sequence)
Molecular weight: 32500 Da (1 * 32500, calculated from sequence); 34000 Da (gel filtration); 35000 Da (1 * 35000, SDS-PAGE)
Purification: recombinant enzyme
Names used: YagD; YagD protein

Grue-Sorensen, G.; Kelstrup, E.; Kjaer, A.; Madsen, J.O. Diastereospecific, enzymically catalysed transmethylation from S-methyl-L-Lmethionine to L-homocysteine, a naturally occurring process (1989), J. Chem. Soc. Perkin Trans. I, 1984, 1091-1097.
Organisms: Canavalia ensiformis
Substrates and products: S-adenosyl-L-methionine + L-homocysteine -> S-adenosyl-L-homocysteine + L-methionine (enzymic preference of the pro-(R)-methyl group to the extent of 94% or more)

Ranocha, P.; McNeil, S.D.; Ziemak, M.J.; Li, C.; Tarczynski, M.C.; Hanson, A.D. The S-methylmethionine cycle in angiosperms: ubiquity, antiquity and activity (2001), Plant J., 25, 575-584.
Organisms: Arabidopsis thaliana
Protein: HMT3 (Q8LAX0) (ecotype Columbia)
Natural substrates and products: S-methyl-L-methionine + L-homocysteine -> 2 L-methionine (synthesis of L-methionine from homocysteine)
Substrates and products: S-adenosyl-L-methionine + L-homocysteine -> S-adenosyl-L-homocysteine + L-methionine (the Km-value for S-adenosyl-L-methionine is higher than for S-methyl-L-methionine and the Vmax value is lower); S-methyl-L-methionine + L-homocysteine -> 2 L-methionine
KM: 0.027 mM for L-homocysteine (pH 7.5, 25°C, cosubstrate: S-adenosyl-L-methionine); 0.03 mM for L-homocysteine (pH 7.5, 25°C, cosubstrate: S-methyl-L-methionine); 0.335 mM for S-methyl-L-methionine (pH 7.5, 25°C); 1.76 mM for S-adenosyl-L-methionine (pH 7.5, 25°C)
Source tissue: leaf (rosette leaves, cauline leaves); root; seed
Cloning: expression in Escherichia coli
Names used: AtHMT-3

Vinci, C.R.; Clarke, S.G. Homocysteine methyltransferases Mht1 and Sam4 prevent the accumulation of age-damaged (R,S)-AdoMet in the yeast Saccharomyces cerevisiae (2010), J. Biol. Chem., 285, 20526-20531.
Organisms: Saccharomyces cerevisiae
Substrates and products: (R,S)-S-adenosyl-L-methionine + L-homocysteine -> L-methionine + S-adenosyl-L-homocysteine; (S,S)-S-adenosyl-L-methionine + L-homocysteine -> L-methionine + S-adenosyl-L-homocysteine (higher affinity for R,S form)
Function: metabolism (prevents accumulation of (R,S)-S-adenosyl methionine (formed by spontaneous racemization))
Names used: homocysteine methyltransferase Mht1; homocysteine methyltransferase Sam4

Bradbury, L.M.; Ziemak, M.J.; El Badawi-Sidhu, M.; Fiehn, O.; Hanson, A.D. Plant-driven repurposing of the ancient S-adenosylmethionine repair enzyme homocysteine S-ethyltransferase (2014), Biochem. J., 463, 279-286.
Organisms: Escherichia coli
Substrates and products: (R,S)-S-adenosyl-L-methionine + L-homocysteine -> L-methionine + S-adenosyl-L-homocysteine (product: (R,S)-S-adenosyl-L-methionine is preferred over (S,S)-S-adenosyl-L-methionine); no substrate: S-ribosyl-L-methionine; S-methyl-L-methionine + L-homocysteine -> 2 L-methionine

Li, K.; Li, G.; Bradbury, L.M.; Hanson, A.D.; Bruner, S.D. Crystal structure of the homocysteine methyltransferase MmuM from Escherichia coli (2015), Biochem. J., 473, 277-284.
Organisms: Escherichia coli
Protein: mmuM (Q47690)
Metals and ions: contrary to human enzyme, K+ is not required; Zn2+ (required. The metallated crystal form has residues C229, C295 and C296 coordinated to a Zn2+ center. the coordination of homocysteine to metal with a distance of 2.8 A contributes to near-ideal Zn2+-centered tetrahedron geometry)
Variants: Y71F/T169Y (mutant designed to mimic the betaine-homocysteine methyltransferase substrate binding pocket, complete loss of activity)
Subunits: monomer (1 * 34490, calculated, 1 * 35000, SDS-PAGE)
Molecular weight: 34490 Da (1 * 34490, calculated, 1 * 35000, SDS-PAGE); 35000 Da (gel filtration)
Crystal structure: in oxidized, apo, and metallated form, to 1.8-1.9 A resolution

Perez-Miguelsanz, J.; Vallecillo, N.; Garrido, F.; Reytor, E.; Perez-Sala, D.; Pajares, M.A. Betaine homocysteine S-methyltransferase emerges as a new player of the nuclear methionine cycle (2017), Biochim. Biophys. Acta, 1864, 1165-1182 .
Organisms: Rattus norvegicus
Protein: Bhmt (O09171)
Substrates and products: betaine + L-homocysteine -> dimethylglycine + L-methionine
Specific activity: 0.0044 µmol/min/mg (mutant K10A, pH 7.5, 37°C); 0.0047 µmol/min/mg (mutant K8A, pH 7.5, 37°C); 0.0109 µmol/min/mg (mutant K7A, pH 7.5, 37°C); 0.01215 µmol/min/mg (wild-type, pH 7.5, 37°C)
Function: physiological function (oxidative stress associated with D-galactosamine (Gal) or buthionine sulfoximine (BSO) treatments induces BHMT translocation from cytoplasm to nucleus, which is prevented by administration of N-acetylcysteine and glutathione ethyl ester, respectively. The hepatic nuclear accumulation induced by Gal associates with reduced nuclear BHMT activity and a trend towards increased protein homocysteinylation)
Localisation: cytoplasm (mainly cytoplasmic localization in liver); nucleus (in most tissues, low expression of BHMT coincides with a preferential nuclear localization of the protein)
Source tissue: brain (low expression level); cerebellum (low expression level); kidney (high expression level); liver (highest expression level detected); lung (low expression level); skeletal muscle (low expression level); testis (low expression level)
Variants: K10A (about 40% of wild-type activity); K7A (slight decrease in activity); K84A (about 45% of wild-type activity)
Subunits: x * 45000, SDS-PAGE
Cloning: expression in Escherichia coli
Names used: BHMT

Wu, L.; Shang, Y.; Liu, T.; Chen, W.; Liu, B.; Zhang, L.; Liu, D.; Zhang, B.; Zhang, H. Characterization of a selenium-resistance-enhancing homocysteine s-methyltransferase from Aegilops tauschii (2018), Cereal Res. Commun., 46, 263-274 .
Organisms: Aegilops tauschii
Protein: M8C0H7
Substrates and products: S-methyl-L-methionine + L-homocysteine -> 2 L-methionine
Function: physiological function Escherichia coli harboring the recombinant HMT1 plasmid shows much higher tolerance to selenate and selenite
Expression: HMT1 transcript amounts in different organs are increased by Na2SeO4 treatment (up-regulated)
Subunits: x * 35150, calculated from sequence, x * 40000, SDS-PAGE, recombinant protein
pI: calculated from sequence 5.7
Cloning: expression in Escherichia coli
Names used: F775_07039; HMT1
Specific activity (µmol/min/mg): 0.164 crude extract, pH 7.2, 37°C